Organism: Homo sapiens
Source: CollecTRI2
Regulator class: candidate transcription cofactor
Content: signed links from curated resources and from text mining of abstracts (ExTRI2); counts in brackets are statements of an increase or a decrease

Activated targets (8):
- RUNX2 (RUNX family transcription factor 2): ExTRI2; PMID 12086466
- E2F4 (E2F transcription factor 4): ExTRI2; PMID 9497341, 29987913
- CCNA2 (cyclin A2): ExTRI2; PMID 15122341
- MAPK1 (mitogen-activated protein kinase 1): ExTRI2; PMID 10976102
- MDM2 (MDM2 proto-oncogene): ExTRI2; PMID 19541936
- E2F5 (E2F transcription factor 5): ExTRI2; PMID 9497341, 11319226
- CDKN1A (cyclin dependent kinase inhibitor 1A): ExTRI2; PMID 10446255
- AMOT (angiomotin): ExTRI2; PMID 24003254

Repressed targets (15):
- CDC25A (cell division cycle 25A): ExTRI2 (0 up, 2 down); PMID 10969803
- CDK2 (cyclin dependent kinase 2): ExTRI2; PMID 16880527
- CHEK1 (checkpoint kinase 1): ExTRI2 (0 up, 2 down); PMID 17251008
- CLSPN (claspin): ExTRI2 (0 up, 2 down); PMID 17251008
- E2F1 (E2F transcription factor 1): ExTRI2 (0 up, 3 down); PMID 15743840, 9545352
- MET (MET proto-oncogene, receptor tyrosine kinase): ExTRI2; PMID 9464541
- MYBL2 (MYB proto-oncogene like 2): ExTRI2; PMID 12147683
- MYC (MYC proto-oncogene, bHLH transcription factor): ExTRI2 (0 up, 2 down); PMID 15743840
- MYCN (MYCN proto-oncogene, bHLH transcription factor): ExTRI2; PMID 17235288
- PLK1 (polo like kinase 1): ExTRI2; PMID 15827088
- POLI (DNA polymerase iota): ExTRI2; PMID 11486020
- PRDM16 (PR/SET domain 16): ExTRI2; PMID 28535373
- RHOA (ras homolog family member A): ExTRI2; PMID 36102736
- SOX2 (SRY-box transcription factor 2): ExTRI2; PMID 23217425
- WNT5A (Wnt family member 5A): ExTRI2; PMID 36102736

Targets with no sign in the literature, given a negative sign by the database's default rules (1):
- WDR26 (WD repeat domain 26): ExTRI2; PMID 33056990

Regulator: NOLC1 (nucleolar and coiled-body phosphoprotein 1)
